# 4-Methylbenzyl alcohol
KEGG compound C06757
Also called: alpha-Hydroxy-p-xylene; 4-Tolylcarbinol

[Properties]
- Formula: C8H10O
- Exact mass: 122.0732
- Mol weight: 122.16

[Reactions]
- 4-Methylbenzyl alcohol + NAD+ <=> p-Tolualdehyde + NADH + H+ (R05282, EC 1.1.1.90)
- p-Xylene + Oxygen + 2 Reduced ferredoxin + 2 H+ <=> 4-Methylbenzyl alcohol + 2 Oxidized ferredoxin + H2O (R05288, EC 1.14.15.26)

[Pathways]
- Xylene degradation (map00622)
- Metabolic pathways (map01100)
- Microbial metabolism in diverse environments (map01120)
- Degradation of aromatic compounds (map01220)

[Modules]
- Xylene degradation, xylene => methylbenzoate (M00537)

[Cross-references]
- CAS: 589-18-4
- PubChem: 8978
- ChEBI: 1895
- PDB-CCD: VTG[PDBj]
- J-GLOBAL: J28.550A
